MNXR204975: reaction in the MetaNetX namespace

Reaction: GM1alpha (MNXM1563994) [side 1] = GM1alpha (MNXM1563994) [side 2]
Mass and charge balanced. Transport between compartments.
Compounds:
- GM1alpha (MNXM1563994; vmhM:gm1a_hs), C56H95N3O31*, charge -1, SMILES [*]C(=O)N[C@@H](CO[C@@H]1O[C@H](CO)[C@@H](O[C@@H]2O[C@H](CO)[C@H](O[C@@H]3O[C@H](CO[C@]4(C(=O)[O-])C[C@H](O)[C@@H](NC(C)=O)[C@H]([C@H](O)[C@H](O)CO)O4)[C@H](O)[C@H](O[C@@H]4O[C@H](CO)[C@H](O)[C@H](O)[C@H]4O)[C@H]3NC(C)=O)[C@H](O)[C@H]2O)[C@H](O)[C@H]1O)[C@H](O)/C=C/CCCCCCCCCCCCC

The same reaction in each source database:
- VMH GM1Atl: GM1alpha [extracellular] => GM1alpha [lysosome]
